Genome Sequence of the Pathogenic Intestinal Spirochete Brachyspira hyodysenteriae Reveals Adaptations to Its Lifestyle in the Porcine Large Intestine
Genome Sequence of the Pathogenic Intestinal Spirochete Brachyspira hyodysenteriae Reveals Adaptations to Its Lifestyle in the Porcine Large Intestine. Matthew I. Bellgard, et al. PLoS One. 2009;4(3):e4641. PMC2650404, F2

. Central metabolic pathway construction for B. hyodysenteriae WA1.
